Organism: Escherichia coli K-12 MG1655
Source: RegulonDB 14.5
Regulator type: transcription factor
Targets: 9 genes (9 activated, 0 repressed, 0 both)
Site symmetry: asymmetric
Sequences: binding site in capitals, flanks in lower case

Regulated transcription units and genes:
- adiC (promoter adiCp7, sigma32): adiC, arginine:agmatine antiporter
    activator; strong evidence (binding of purified proteins). PMID 20435136
- slp-dctR (promoter slpp, sigma70): slp, starvation lipoprotein; dctR, putative DNA-binding transcriptional regulator DctR
    activator; strong evidence (binding of purified proteins; gene expression analysis). PMID 20435136, 21571995
- aslB (promoter aslBp, sigma54): aslB, putative anaerobic sulfatase maturation enzyme AslB
    activator; strong evidence (binding of purified proteins). PMID 21034467
- yhiM (promoter yhiMp, sigma38): yhiM, inner membrane protein YhiM
    activator; strong evidence (binding of purified proteins). PMID 21034467
- gadAX (promoter gadAp2, sigma38): gadA, glutamate decarboxylase A; gadX, DNA-binding transcriptional dual regulator GadX
    activator, site gtttttctgcTTAGGATTTTGTTATTTAAAttaagcctgt at -62.5 from the transcription start; confirmed evidence (a person inferred or reviewed a computer inference of sequence function based on similarity to a consensus sequence.; binding of purified proteins; site mutation; inferred by a human based on computational evidence; chip-exo evidence used in manual assertion; gene expression analysis; high-throughput rna-seq evidence). PMID 11238978, 12940989, 14702398, 16980449, 17185552, 19352034, 20189963, 21571995, 26258987
- gadAX (promoter gadAp, sigma70): gadA, glutamate decarboxylase A; gadX, DNA-binding transcriptional dual regulator GadX
    activator, site gtttttctgcTTAGGATTTTGTTATTTAAAttaagcctgt at -62.5 from the transcription start; confirmed evidence (a person inferred or reviewed a computer inference of sequence function based on similarity to a consensus sequence.; binding of purified proteins; site mutation; inferred by a human based on computational evidence; chip-exo evidence used in manual assertion; gene expression analysis; high-throughput rna-seq evidence). PMID 11238978, 12940989, 14702398, 16980449, 17185552, 19352034, 20189963, 21571995, 26258987
- cadBA (promoter cadBp, sigma70): cadB, lysine:cadaverine antiporter; cadA, lysine decarboxylase 1
    activator; strong evidence (binding of purified proteins; gene expression analysis). PMID 14702398, 20435136

Regulon: GadRcs regulon
Encoded by: rcsB, gadE
Also called: GadRcs; GadE-RcsB
Active forms: GadRcs
